# SLC44 choline transporter-like family
Organism: Homo sapiens
Source: scConnect, family

Members (5):
SLC44A1, SLC44A2, SLC44A3, SLC44A4, SLC44A5